Organism: Pseudomonas aeruginosa PAO1
Location: Cytoplasmic
General function: regulation of transcription, DNA-templated
Specific function: sequence-specific DNA binding transcription factor activity

Protein: probable transcriptional regulator (PA5437)